Pathway figure: Fructose metabolism in the liver
Paper: Soft drinks consumption and nonalcoholic fatty liver disease. William Nseir, et al. World J Gastroenterol. 2010 Jun 7;16(21):2579-2588. PMC2880768, F3

Caption: Fructose metabolism in the liver. Hepatic fructose metabolism begins with phosphorylation of fructokinase. Fructose carbon enters the glycolytic pathway at the triose phosphate level. Thus, fructose bypasses the major control point by which glucose carbon enters glycolysis. This allows fructose to serve as an unregulated source of glycerol-3-phosphate and acetyl-CoA for hepatic lipogenesis.
